Reaction: spermidine + 3 (E)-4-coumaroyl-CoA = N(1),N(5),N(10)-tris[(E)-p-coumaroyl]spermidine + 3 H(+) + 3 CoA
Mass and charge balanced.
Compounds:
- spermidine (MNXM124; chebi:57834), C7H22N3, charge 3, SMILES [NH3+]CCCC[NH2+]CCC[NH3+]
- (E)-4-coumaroyl-CoA (MNXM1363816; chebi:85008), C30H38N7O18P3S, charge -4, SMILES CC(C)(COP(=O)([O-])OP(=O)([O-])OC[C@H]1O[C@@H](N2C=NC3=C2N=CN=C3N)[C@H](O)[C@@H]1OP(=O)([O-])[O-])[C@@H](O)C(=O)NCCC(=O)NCCSC(=O)/C=C/C1=CC=C(O)C=C1
- N(1),N(5),N(10)-tris[(E)-p-coumaroyl]spermidine (MNXM1372237; chebi:232336), C34H37N3O6, charge 0, SMILES O=C(/C=C/C1=CC=C(O)C=C1)NCCCCN(CCCNC(=O)/C=C/C1=CC=C(O)C=C1)C(=O)/C=C/C1=CC=C(O)C=C1
- H(+) (MNXM1; mnx:PROTON), H, charge 1, SMILES [H+]
- CoA (MNXM727276; chebi:57287), C21H32N7O16P3S, charge -4, SMILES CC(C)(COP(=O)([O-])OP(=O)([O-])OC[C@H]1O[C@@H](N2C=NC3=C2N=CN=C3N)[C@H](O)[C@@H]1OP(=O)([O-])[O-])[C@@H](O)C(=O)NCCC(=O)NCCS

The same reaction in each source database:
- KEGG: 3 p-Coumaroyl-CoA + Spermidine <=> N1,N5,N10-Tricoumaroyl spermidine + 3 CoA
- MetaCyc: 3 (E)-4-coumaroyl-CoA + spermidine => tricoumaroyl spermidine + 3 coenzyme A + 3 H+
- ModelSEED: 3 4-Coumaroyl-CoA + Spermidine = 3 CoA + 3 H+ + N1,N5,N10-Tricoumaroyl spermidine

Names: R08983
EC numbers: 2.3.1.-; 2.3.1.M34
Source identifiers: KEGG R08983, MetaCyc RXN-11257, ModelSEED rxn15887
MetaNetX MNXR112469
